Organism: Homo sapiens
Source: Almen2009, classes

Members (3):
SRD5A1, SRD5A2, SRD5A3

Category: 1.3.99